UXT (ubiquitously-expressed transcript)
Signalling relations curated in SPIKE. Organism: Homo sapiens.

Upstream: E2F6 inhibits (-) UXT by transcription regulation [Oberley 2003, PMID 12909625]
Interacts with: SMURF2 (Y2H) [PMID 18157088]; SKP2 (IP) [PMID 16189514]; LSM1 (IP) [PMID 16189514]; TRIM63 (Y2H) [PMID 18157088]; AR (IP) [PMID 11854421, 16713569]; MAP3K3 (Y2H) [PMID 14743216, 17145710]